Possible Homo sapiens genes, matched automatically to the figure's text: ATP8A2, CDH1, FZR1, STK11, PRKAA1, PRKAA2, PRKAB1, PRKAB2, PRKAG1, PRKAG2, PRKAG3, RHOA, ROCK1, ROCK2, MYLK, MYLK2, MYLK3, MLC1, CELP

Caption: Force-induced E-cadherin signaling for increased metabolism. In response to external forces, E-cadherin stimulates AMPK via its upstream activator, LKB1, both of which are activated and recruited to the E-cadherin adhesion complex. Increased AMPK signaling has two effects. It acts on a series of kinases to increase phosphorylation of vinculin at Y822; this triggers activation of the RhoA–ROCK–MLCK–MLC pathway, culminating in reinforcement of the actin cytoskeleton. AMPK also signals for increased glucose uptake and its conversion into ATP. The ATP produced provides the energy to polymerize new actin filaments in order to reinforce the actin cytoskeleton. ROCK, Rho-associated protein kinase; MLCK, myosin light chain kinase; MLC, myosin light chain.
Paper: Fueling the cytoskeleton – links between cell metabolism and actin remodeling. Gillian DeWane, et al. J Cell Sci. 2021 Feb 1;134(3):jcs248385. PMC7888749, F3
Pathway figure: Fueling the cytoskeleton – links between cell metabolism and actin remodeling
